Serine/threonine-protein kinase N2 (gene PKN2, UniProt Q16513, HMDBP01198, locus 1p22.2); also called Protein kinase C-like 2, Protein-kinase C-related kinase 2

Organism: Homo sapiens
Type: enzyme
EC: 2.7.11.13
Location: Cytoplasm
General function: Involved in protein serine/threonine kinase activity
Specific function: Exhibits a preference for highly basic protein substrates
Domains: Pkinase (PF00069), Pkinase_C (PF00433), HR1 (PF02185)

Associated metabolites:
Adenosine triphosphate; ADP

Gene Ontology:
Component: intracellular; cell part
Function: purine nucleoside binding; protein serine/threonine kinase activity; protein kinase activity; binding; catalytic activity; transferase activity, transferring phosphorus-containing groups; nucleoside binding; adenyl nucleotide binding; adenyl ribonucleotide binding; atp binding; kinase activity; transferase activity
Process: metabolic process; phosphate metabolic process; phosphorylation; biological regulation; phosphorus metabolic process; signal transduction; protein amino acid phosphorylation; regulation of cellular process; cellular metabolic process; regulation of biological process

References:
PMID 16710414, PMID 18669648, PMID 18691976, PMID 19369195, PMID 15302935, PMID 17081983, PMID 17924679, PMID 19413330, PMID 16964243, PMID 18220336, PMID 7988719, PMID 7851406, PMID 15822905